Participants:
- an N(4)-{6-O-sulfo-beta-D-GlcNAc-(1->2)-alpha-D-Man-(1->3)-[beta-D-GlcNAc-(1->2)-alpha-D-Man-(1->6)]-beta-D-Man-(1->4)-beta-D-GlcNAc-(1->4)-beta-D-GlcNAc}-L--asparaginyl-[protein]: GENERIC:20335; reactive part an N(4)-{6-O-sulfo-beta-D-GlcNAc-(1->2)-alpha-D-Man-(1->3)-[beta-D-GlcNAc-(1->2)-alpha-D-Man-(1->6)]-beta-D-Man-(1->4)-beta-D-GlcNAc-(1->4)-beta-D-GlcNAc}-L-Asn residue (CHEBI:233660)
- 2 x UDP-alpha-D-galactose [UDP-α-D-galactose(2−)]: CHEBI:66914; formula C15H22N2O17P2, charge -2; SMILES O=c1ccn([C@@H]2O[C@H](COP(=O)([O-])OP(=O)([O-])O[C@H]3O[C@H](CO)[C@H](O)[C@H](O)[C@H]3O)[C@@H](O)[C@H]2O)c(=O)[nH]1
- an N(4)-{beta-D-Gal-(1->4)-6-O-sulfo-beta-D-GlcNAc-(1->2)-alpha-D-Man-(1->3)-[beta-D-Gal-(1->4)-beta-D-GlcNAc-(1->2)-alpha-D-Man-(1->6)]-beta-D-Man-(1->4)-beta-D-GlcNAc-(1->4)-beta-D-GlcNAc}-L-asparaginyl-[protein]: GENERIC:20336; reactive part an N(4)-{beta-D-Gal-(1->4)-6-O-sulfo-beta-D-GlcNAc-(1->2)-alpha-D-Man-(1->3)-[beta-D-Gal-(1->4)-beta-D-GlcNAc-(1->2)-alpha-D-Man-(1->6)]-beta-D-Man-(1->4)-beta-D-GlcNAc-(1->4)-beta-D-GlcNAc}-L-Asn residue (CHEBI:233661)
- 2 x UDP [UDP(3−)]: CHEBI:58223; formula C9H11N2O12P2, charge -3; SMILES O=c1ccn([C@@H]2O[C@H](COP(=O)([O-])OP(=O)([O-])[O-])[C@@H](O)[C@H]2O)c(=O)[nH]1
- 2 x H(+) [hydron]: CHEBI:15378; formula H, charge 1; SMILES [H+]
Reaction SMILES (left to right): *N[C@@H](CC(=O)N[C@@H]1O[C@H](CO)[C@@H](O[C@@H]2O[C@H](CO)[C@@H](O[C@@H]3O[C@H](CO[C@H]4O[C@H](CO)[C@@H](O)[C@H](O)[C@@H]4O[C@@H]4O[C@H](CO)[C@@H](O)[C@H](O)[C@H]4NC(C)=O)[C@@H](O)[C@H](O[C@H]4O[C@H](CO)[C@@H](O)[C@H](O)[C@@H]4O[C@@H]4O[C@H](COS(=O)(=O)[O-])[C@@H](O)[C@H](O)[C@H]4NC(C)=O)[C@@H]3O)[C@H](O)[C@H]2NC(C)=O)[C@H](O)[C@H]1NC(C)=O)C(*)=O.O=C1C=CN([C@@H]2O[C@H](COP(=O)([O-])OP(=O)([O-])O[C@H]3O[C@H](CO)[C@H](O)[C@H](O)[C@H]3O)[C@@H](O)[C@H]2O)C(=O)N1.O=C1C=CN([C@@H]2O[C@H](COP(=O)([O-])OP(=O)([O-])O[C@H]3O[C@H](CO)[C@H](O)[C@H](O)[C@H]3O)[C@@H](O)[C@H]2O)C(=O)N1>>*N[C@@H](CC(=O)N[C@@H]1O[C@H](CO)[C@@H](O[C@@H]2O[C@H](CO)[C@@H](O[C@@H]3O[C@H](CO[C@H]4O[C@H](CO)[C@@H](O)[C@H](O)[C@@H]4O[C@@H]4O[C@H](CO)[C@@H](O[C@@H]5O[C@H](CO)[C@H](O)[C@H](O)[C@H]5O)[C@H](O)[C@H]4NC(C)=O)[C@@H](O)[C@H](O[C@H]4O[C@H](CO)[C@@H](O)[C@H](O)[C@@H]4O[C@@H]4O[C@H](COS(=O)(=O)[O-])[C@@H](O[C@@H]5O[C@H](CO)[C@H](O)[C@H](O)[C@H]5O)[C@H](O)[C@H]4NC(C)=O)[C@@H]3O)[C@H](O)[C@H]2NC(C)=O)[C@H](O)[C@H]1NC(C)=O)C(*)=O.O=C1C=CN([C@@H]2O[C@H](COP(=O)([O-])OP(=O)([O-])[O-])[C@@H](O)[C@H]2O)C(=O)N1.O=C1C=CN([C@@H]2O[C@H](COP(=O)([O-])OP(=O)([O-])[O-])[C@@H](O)[C@H]2O)C(=O)N1.[H+].[H+]
Status: approved, chemically balanced.

Enzymes curated in Swiss-Prot (4 proteins, 4 organisms):
- Homo sapiens (Human): B4GALT4, Beta-1,4-galactosyltransferase 4 (O60513; physiological direction left-to-right; experimental; PMID:35939855)
- Cricetulus griseus (Chinese hamster) (Cricetulus barabensis griseus): B4GALT4, Beta-1,4-galactosyltransferase 4 (Q80WN7; physiological direction left-to-right; by similarity)
- Mus musculus (Mouse): B4galt4, Beta-1,4-galactosyltransferase 4 (Q9JJ04; physiological direction left-to-right; by similarity)
- Rattus norvegicus (Rat): B4galt4, Beta-1,4-galactosyltransferase 4 (Q66HH1; physiological direction left-to-right; by similarity)

Literature: PMID:35939855

These participants make up RHEA:84279: an N(4)-{6-O-sulfo-beta-D-GlcNAc-(1->2)-alpha-D-Man-(1->3)-[beta-D-GlcNAc-(1->2)-alpha-D-Man-(1->6)]-beta-D-Man-(1->4)-beta-D-GlcNAc-(1->4)-beta-D-GlcNAc}-L--asparaginyl-[protein] + 2 UDP-alpha-D-galactose = an N(4)-{beta-D-Gal-(1->4)-6-O-sulfo-beta-D-GlcNAc-(1->2)-alpha-D-Man-(1->3)-[beta-D-Gal-(1->4)-beta-D-GlcNAc-(1->2)-alpha-D-Man-(1->6)]-beta-D-Man-(1->4)-beta-D-GlcNAc-(1->4)-beta-D-GlcNAc}-L-asparaginyl-[protein] + 2 UDP + 2 H(+)
